Pathway: XMP biosynthesis via salvage pathway
Organism: Haemophilus ducreyi (strain 35000HP / ATCC 700724)

Class: Purine metabolism

Sub-pathway: XMP from xanthine
Step 1 of 1: Xanthine-guanine phosphoribosyltransferase, gene gpt (HD_1831), UniProt Q7VKP2, EC 2.4.2.-, 2.4.2.22
  guanine + 5-phospho-alpha-D-ribose 1-diphosphate => GMP + diphosphate [RHEA:25424]
  xanthine + 5-phospho-alpha-D-ribose 1-diphosphate => XMP + diphosphate [RHEA:10800]
  hypoxanthine + 5-phospho-alpha-D-ribose 1-diphosphate => IMP + diphosphate [RHEA:17973]
  Cofactors: Mg(2+)
  Location: Cell inner membrane; Peripheral membrane protein
  Evidence for the pathway: by sequence model
